# CDK5
Type: protein
Organism: Homo sapiens
Identifier: Q00535
Protein name: Cyclin-dependent kinase 5

Curated causal relations that act on it:
1. CDK5R1 (Cyclin-dependent kinase 5 activator 1) up-regulates CDK5 by binding.
  Evidence (PMID 15013773; Homo sapiens): In brain, p35 or p25 exists with and activates cdk5
2. CDK5R1 (Cyclin-dependent kinase 5 activator 1) up-regulates the activity of CDK5 by binding.
  Evidence (PMID 10604467; Homo sapiens, neuron): Cyclin-dependent kinase 5 (Cdk5) is required for proper development of the mammalian central nervous system. To be activated, Cdk5 has to associate with its regulatory subunit, p35. We have found that p25, a truncated form of p35, accumulates in neurons in the brains of patients with Alzheimer's disease. This accumulation correlates with an increase in Cdk5 kinase activity. Unlike p35, p25 is not readily degraded, and binding of p25 to Cdk5 constitutively activates Cdk5, changes its cellular location and alters its substrate specificity.
3. ABL1 (Tyrosine-protein kinase ABL1) up-regulates the activity of CDK5 by phosphorylation at Tyr15 (EKIGEGTyGTVFKAK).
  Evidence (PMID 10896159; Chlorocebus aethiops, COS-7 cell): Phosphorylation of Cdk5 by c-Abl occurs on tyrosine 15 (Y15), which is stimulatory for p35/Cdk5 kinase activity.
4. CDK7 (Cyclin-dependent kinase 7) up-regulates the activity of CDK5 by phosphorylation at Ser159 (GIPVRCYsAEVVTLW).
  Evidence (PMID 14586172; Homo sapiens): In addition, the Cdk7 substrate, CTD of RNAPII, causes a dose-dependent decline in Cdk5 activation by Cdk7. Likewise, Cdk7 or cyclin H immunoprecipitate from mouse brain specifically phosphorylates wt Cdk5 at Ser159 and enhances Cdk5 and p25 activity.
5. CSNK1A1 (Casein kinase I isoform alpha) up-regulates the activity of CDK5 by phosphorylation at Ser159 (GIPVRCYsAEVVTLW).
  Evidence (PMID 10500146; in vitro): We also show that casein kinase I, but not casein kinase II, can phosphorylate and activate cdk5 in vitro. Ser(159) in cdk5 is homologous to the regulatory Thr(160) in cdk2.
6. CSNK1D (Casein kinase I isoform delta) up-regulates the activity of CDK5 by phosphorylation at Ser159 (GIPVRCYsAEVVTLW).
  Evidence (PMID 10500146; in vitro): We also show that casein kinase I, but not casein kinase II, can phosphorylate and activate cdk5 in vitro.
7. FYN (Tyrosine-protein kinase Fyn) up-regulates the activity of CDK5 by phosphorylation at Tyr15 (EKIGEGTyGTVFKAK).
  Evidence (PMID 14757045; Homo sapiens): Constitutively active Fyn phosphorylated Tyr15 of Cdk5. Fyn Facilitates Kinase Activity of Cdk5 Via Tyr15 Phosphorylation
8. 4-(2,6-dichlorobenzamido)-N-(piperidin-4-yl)-pyrazole-3-carboxamide (chemical) down-regulates CDK5 by chemical inhibition.
  Evidence (Other; Homo sapiens; Selleck)
9. Dinaciclib (chemical) down-regulates CDK5 by chemical inhibition.
  Evidence (Other; Homo sapiens; Selleck)
10. N-[6,6-dimethyl-5-[(1-methyl-4-piperidinyl)-oxomethyl]-1,4-dihydropyrrolo[3,4-c]pyrazol-3-yl]-3-methylbutanamide (chemical) down-regulates CDK5 by chemical inhibition.
  Evidence (Other; Homo sapiens; Selleck)
11. alvocidib (chemical) down-regulates CDK5 by chemical inhibition.
  Evidence (Other; Homo sapiens; Selleck)
12. alvocidib hydrochloride (chemical) down-regulates CDK5 by chemical inhibition.
  Evidence (Other; Homo sapiens; Selleck)
13. seliciclib (chemical) down-regulates CDK5 by chemical inhibition.
  Evidence (Other; Homo sapiens; Selleck)
14. PRKCD (Protein kinase C delta type) down-regulates the activity of CDK5 by phosphorylation at Thr77 (LHSDKKLtLVFEFCD).
  Evidence (PMID 29511352; Homo sapiens, DU-145 cell): This generates a binding site for the C2 domain of PKCδ, which in turn phosphorylates CDK5 on T77. The resulting dissociation of the CDK5R1/CDK5 complex abolishes the activity of CDK5.